Pathway: 7,8-dihydroneopterin triphosphate biosynthesis
Organism: Aeromonas salmonicida (strain A449)

Class: Cofactor biosynthesis

Sub-pathway: 7,8-dihydroneopterin triphosphate from GTP
Step 1 of 1: GTP cyclohydrolase 1, gene folE (ASA_2752), UniProt A4SPE8, EC 3.5.4.16
  GTP + H2O = 7,8-dihydroneopterin 3'-triphosphate + formate + H(+) [RHEA:17473]
  Evidence for the pathway: by sequence model
